MNXR204799: reaction in the MetaNetX namespace

Reaction: (3E,6E)-dodecadienoyl-CoA(4-) = trans2,6dodecadienoylcoa
Mass and charge balanced.
Compounds:
- (3E,6E)-dodecadienoyl-CoA(4-) (MNXM1413208; chebi:234145), C33H50N7O17P3S, charge -4, SMILES CCCCC/C=C/C/C=C/CC(=O)SCCNC(=O)CCNC(=O)[C@H](O)C(C)(C)COP(=O)([O-])OP(=O)([O-])OC[C@H]1O[C@@H](N2C=NC3=C2N=CN=C3N)[C@H](O)[C@@H]1OP(=O)([O-])[O-]
- trans2,6dodecadienoylcoa (MNXM1560765; vmhM:tddedi2coa), C33H50N7O17P3S, charge -4, SMILES CCCCC/C=C/CC/C=C/C(=O)SCCN=C([O-])CCN=C([O-])[C@@H](O)C(C)(C)COP(=O)(O)OP(=O)(O)OC[C@@H]1O[C@H](N2C=NC3=C(N)N=CN=C32)[C@@H](O)[C@H]1OP(=O)([O-])[O-]

The same reaction in each source database:
- VMH FAOXTC122m: trans3,6dodecadienoylcoa => trans2,6dodecadienoylcoa
